MNXR106974: formamide hydro-lyase (cyanide-forming)

Reaction: formamide = hydrogen cyanide + H2O
Mass and charge balanced.
EC numbers: 2.7.1.59 (N-acetylglucosamine kinase); 4.2.1.66 (cyanide hydratase); 5.1.3.8 (N-acylglucosamine 2-epimerase)

The same reaction in each source database:
- KEGG R01408 (formamide hydro-lyase (cyanide-forming)): Formamide <=> Hydrogen cyanide + H2O
- MetaCyc CYANIDE-HYDRATASE-RXN: formamide <= hydrogen cyanide + H2O
- Rhea 21720: formamide = hydrogen cyanide + H2O
- ModelSEED rxn01023 (formamide hydro-lyase (cyanide-forming); ATP:N-acetyl-D-glucosamine 6-phosphotransferase; Formamide hydro-lyase; N-acetyl-D-glucosamine 2-epimerase; N-acetylglucosamine kinase; R01408; cyanide hydratase; formamide dehydratase; formamide hydro-lyase): Formamide = H2O + HCN
- ModelSEED rxn39296 (formamide hydro-lyase (cyanide-forming)): Formamide = H2O + Hydrogen cyanide
- VMH FORAHL: Formamide => Water + hydrogen cyanide
